Organism: Escherichia coli K-12 MG1655
EC: 2.7.1.202
Location: Cell inner membrane; Multi-pass membrane protein
General function: Involved in sugar:hydrogen symporter activity
Specific function: The phosphoenolpyruvate-dependent sugar phosphotransferase system (sugar PTS), a major carbohydrate active -transport system, catalyzes the phosphorylation of incoming sugar substrates concomitantly with their translocation across the cell membrane. This system is involved in fructose transport

Reactions:
Protein EIIB N(pi)-phospho-L-histidine/cysteine + Sucrose => protein EIIB + sugar phosphate (PMID 22102590)
Protein N(pi)-phospho-L-histidine + Sugar <=> Protein histidine + Sugar phosphate (R03076)
Protein N(pi)-phospho-L-histidine + D-Fructose <=> Protein histidine + Fructose 1-phosphate
β-D-fructofuranose + PtsI - his 189 phosphorylated + D-Fructose => β-D-fructofuranose 1-phosphate + PTS enzyme I

Metabolites:
D-Fructose; Fructose 1-phosphate; Phosphoenolpyruvic acid; Pyruvic acid; Sucrose; β-D-fructofuranose 1-phosphate

Gene Ontology:
Component: cell part; integral to membrane; intrinsic to membrane; membrane; membrane part
Function: carbohydrate transmembrane transporter activity; cation transmembrane transporter activity; cation:sugar symporter activity; ion transmembrane transporter activity; protein-N(PI)-phosphohistidine-sugar phosphotransferase activity; solute:cation symporter activity; substrate-specific transmembrane transporter activity; sugar:hydrogen symporter activity; transmembrane transporter activity; transporter activity
Process: carbohydrate transport; establishment of localization; phosphoenolpyruvate-dependent sugar phosphotransferase system; transport

References:
PMID 9278503, PMID 15919996, PMID 16738553, PMID 9097040, PMID 1981619, PMID 3076173

Protein: PTS system fructose-specific EIIBC component (fruA, b2167, UniProt P20966); also called EIIBC-Fru, Fructose-specific phosphotransferase enzyme IIB component, EIII-Fru, PTS system fructose-specific EIIB component, Fructose permease IIC component, PTS system fructose-specific EIIC component